MNXR136768: reaction in the MetaNetX namespace

Reaction: L-Selenocysteinyl-tRNA(Sec) (MNXM1104771) = Protein L-selenocysteine (MNXM21709)
Not balanced or not checked.
Compounds:
- L-Selenocysteinyl-tRNA(Sec) (MNXM1104771; seedM:cpd15563)
- Protein L-selenocysteine (MNXM21709; chebi:80757)

The same reaction in each source database:
- ModelSEED rxn11950: L-Selenocysteinyl-tRNA(Sec) = Selenoprotein
